Enoyl-CoA hydratase, mitochondrial (gene ECHS1, UniProt P30084, HMDBP00388, locus 10q26.2-q26.3); also called Enoyl-CoA hydratase 1, SCEH, Short-chain enoyl-CoA hydratase

Organism: Homo sapiens
Type: enzyme
EC: 4.2.1.17, 5.3.3.8
Location: Mitochondrion matrix
General function: Involved in catalytic activity
Specific function: Straight-chain enoyl-CoA thioesters from C4 up to at least C16 are processed, although with decreasing catalytic rate.
Domains: ECH (PF00378)

Reactions:
(3S)-3-hydroxyacyl-CoA = trans-2(or 3)-enoyl-CoA+Water (experimental data)
(3S)-3-Hydroxyacyl-CoA = trans-2,3-Dehydroacyl-CoA+Water (experimental data; R02685)
reaction R03026 (experimental data)
reaction R03045 (experimental data)
reaction R04137 (experimental data)
reaction R04170 (experimental data)
reaction R04204 (experimental data)
Methacrylyl-CoA + Water = (S)-3-Hydroxyisobutyryl-CoA (experimental data; R04224)
reaction R04738 (experimental data)
reaction R04740 (experimental data)
reaction R04744 (experimental data)
reaction R04746 (experimental data)
reaction R04749 (experimental data)
Crotonoyl-CoA + Water = 3-Hydroxybutyryl-CoA (experimental data; R05595)
5-Carboxy-2-pentenoyl-CoA + Water = (3S)-3-Hydroxyadipyl-CoA (experimental data; R06942)

Associated metabolites:
3-Hydroxybutyryl-CoA; Crotonoyl-CoA; (S)-Hydroxyhexanoyl-CoA; trans-2-Hexenoyl-CoA; (S)-Hydroxyoctanoyl-CoA; (2E)-Octenoyl-CoA; 3-Oxodecanoyl-CoA; (2E)-Decenoyl-CoA; (S)-3-Hydroxydodecanoyl-CoA; (2E)-Dodecenoyl-CoA; (S)-3-Hydroxytetradecanoyl-CoA; (2E)-Tetradecenoyl-CoA; (S)-Hydroxydecanoyl-CoA; (S)-3-Hydroxyhexadecanoyl-CoA; (2E)-Hexadecenoyl-CoA; Methacrylyl-CoA; (S)-3-Hydroxyisobutyryl-CoA; 2-Methyl-3-hydroxybutyryl-CoA; 3-Methylcrotonyl-CoA; Tiglyl-CoA; Water; Acrylyl-CoA; 3-Hydroxy-2,6-dimethyl-5-methylene-heptanoyl-CoA; trans-2-Methyl-5-isopropylhexa-2,5-dienoyl-CoA; cis-2-Methyl-5-isopropylhexa-2,5-dienoyl-CoA; 3-Hydroxypropionyl-CoA; 3-Hydroxyisovaleryl-CoA; Heptanoyl-CoA; (3S)-3-Hydroxyadipyl-CoA; 2-Methylacetoacetyl-CoA; 5-Carboxy-2-pentenoyl-CoA

Pathways:
2-aminoadipic 2-oxoadipic aciduria (SMP00719); 2-Methyl-3-Hydroxybutryl CoA Dehydrogenase Deficiency (SMP00137); 3-Hydroxy-3-Methylglutaryl-CoA Lyase Deficiency (SMP00138); 3-hydroxyisobutyric acid dehydrogenase deficiency (SMP00521); 3-hydroxyisobutyric aciduria (SMP00522); 3-Methylcrotonyl Coa Carboxylase Deficiency Type I (SMP00237); 3-Methylglutaconic Aciduria Type I (SMP00139); 3-Methylglutaconic Aciduria Type III (SMP00140); 3-Methylglutaconic Aciduria Type IV (SMP00141); beta-Alanine metabolism (map00410); Beta-Ketothiolase Deficiency (SMP00173); Butanoate metabolism (map00650); Butyrate Metabolism (SMP00073); Carnitine palmitoyl transferase deficiency (I) (SMP00538); Carnitine palmitoyl transferase deficiency (II) (SMP00541); Ethylmalonic Encephalopathy (SMP00181); fatty acid beta-oxidation; Fatty acid elongation (map00062); Fatty Acid Elongation In Mitochondria (SMP00054); Fatty acid Metabolism (SMP00051); fatty acid metabolism; Glutaric Aciduria Type I (SMP00186); Glutaric Aciduria Type I (SMP00185); Hyperlysinemia I, Familial (SMP00527); Hyperlysinemia II or Saccharopinuria (SMP00528); Isobutyryl-coa dehydrogenase deficiency (SMP00523); Isovaleric acidemia (SMP00524); Isovaleric Aciduria (SMP00238); Long chain acyl-CoA dehydrogenase deficiency (LCAD) (SMP00539); Long-chain-3-hydroxyacyl-coa dehydrogenase deficiency (LCHAD) (SMP00544); Lysine degradation (map00310); Lysine degradation (map00310); Malonic Aciduria (SMP00198); Malonyl-coa decarboxylase deficiency (SMP00502); Maple Syrup Urine Disease (SMP00199); Medium chain acyl-coa dehydrogenase deficiency (MCAD) (SMP00542); Methylmalonate Semialdehyde Dehydrogenase Deficiency (SMP00384); Methylmalonic Aciduria (SMP00200); Methylmalonic Aciduria Due to Cobalamin-Related Disorders (SMP00201); Mitochondrial Beta-Oxidation of Long Chain Saturated Fatty Acids (SMP00482); Mitochondrial Beta-Oxidation of Medium Chain Saturated Fatty Acids (SMP00481); Mitochondrial Beta-Oxidation of Short Chain Saturated Fatty Acids (SMP00480); Propanoate metabolism (map00640); Propanoate metabolism (map00640); Propionic Acidemia (SMP00236); Pyridoxine dependency with seizures (SMP00571); Saccharopinuria/Hyperlysinemia II (SMP00239); Short Chain Acyl CoA Dehydrogenase Deficiency (SCAD Deficiency) (SMP00235); Short-chain 3-hydroxyacyl-CoA dehydrogenase deficiency (SCHAD) (SMP00568); Trifunctional protein deficiency (SMP00545); Tryptophan metabolism (map00380); Valine, leucine and isoleucine degradation (map00280); Valine, leucine and isoleucine degradation (map00280); Very-long-chain acyl coa dehydrogenase deficiency (VLCAD) (SMP00540)

Gene Ontology:
Biological process: fatty acid beta-oxidation
Cellular component: mitochondrial matrix
Function: catalytic activity
Molecular function: enoyl-CoA hydratase activity
Process: metabolic process

References:
PMID 15489334, PMID 1286669, PMID 19608861, PMID 15164054, PMID 8012501, PMID 9073515, PMID 11271497